Target: CD247+CD3D+CD3E+CD3G
Organism: Homo sapiens
Identifier: complex of P04234_P07766_P09693_P20963

Regulation collected from pathway and interaction resources:
- FOS+JUN complex activates CD247+CD3D+CD3E+CD3G [SIGNOR; PMID 16473826]
- LCK (Tyrosine-protein kinase Lck) activates CD247+CD3D+CD3E+CD3G [SIGNOR; PMID 8626561]

Intercellular roles and location: plasma membrane, plasma membrane transmembrane, receptor, transmembrane